Apex2 (MGI:MGI:1924872)
GO-CAM causal activity model. Organism: Mus musculus.

Other statements:
- Apex2 (located in mitochondrial inner membrane) [direct assay: PMID 12573260]
- Apex2 (located in mitochondrion (part of brain)) [high throughput direct assay: PMID 14651853]
- Apex2 (located in mitochondrion (part of liver)) [high throughput direct assay: PMID 14651853]
- Apex2 (located in mitochondrion (part of metanephros)) [high throughput direct assay: PMID 14651853]
- Apex2 (located in mitochondrion) [high throughput direct assay: PMID 18614015]
- Apex2 (located in nucleus) [direct assay: PMID 12573260]